hsa-miR-4693-5p
Homo sapiens, miRTarBase

Content: experimentally tested microRNA to target interactions; genes are those of the organism named

Repressed targets with strong evidence (1):
- HIF1A (hypoxia inducible factor 1 subunit alpha): Luciferase reporter assay, Western blotting, qRT-PCR (site CCTTTTTCCGTGTCTT); PMID 38668380

Weak evidence from HITS-CLIP, PMID 19536157 (4):
MAP3K9 BMPR2 MMP16 HARS1

Weak evidence from HITS-CLIP, PMID 23313552 (2):
COL4A1, UBL3

Weak evidence from HITS-CLIP, PMID 23706177 (1):
MBNL1

Weak evidence from HITS-CLIP, PMID 23824327 (8):
- ALDOA (aldolase, fructose-bisphosphate A)
- CLASP1 (cytoplasmic linker associated protein 1)
- HEYL (hes related family bHLH transcription factor with YRPW motif like)
- LRRTM2 (leucine rich repeat transmembrane neuronal 2)
- POU5F1B (POU class 5 homeobox 1B)
- SMU1 (SMU1 DNA replication regulator and spliceosomal factor)
- STAT1 (signal transducer and activator of transcription 1)
- TNFSF15 (TNF superfamily member 15)

Weak evidence from HITS-CLIP, PMID 27418678 (3):
SLC25A37, RBPJ, FAM163A

Weak evidence from PAR-CLIP, PMID 20371350 (1):
- REST (RE1 silencing transcription factor)

Weak evidence from PAR-CLIP, PMID 21572407 (8):
GINS4 HES7 LIMS1 RB1 SULT1B1 TMEM200C TRAPPC2 ZNF805

Weak evidence from PAR-CLIP, PMID 22012620 (6):
AP4S1, ERMP1, LGSN, PRR11, TAB1, USP9Y

Weak evidence from PAR-CLIP, PMID 22100165 (6):
MSH6, DUSP16, SELENOF, DEK, RPN2, TNKS

Weak evidence from PAR-CLIP, PMID 23446348 (5):
DSTN, LSM14A, RPS7, UGT2B4, YWHAZ

Weak evidence from PAR-CLIP, PMID 23592263 (3):
ALG9, ELP2, NARS1

Weak evidence from PAR-CLIP, PMID 26701625 (2):
SDE2, SHOX2
